Organism: Schizosaccharomyces pombe
Source: Gene Ontology annotations (PomBase)

Targets (1):
- prp1 (SPBC6B1.07), U4/U6-U5 snRNP complex subunit Prp1: target of protein serine/threonine kinase activity, direct assay, during or as part of mRNA splicing, via spliceosome, PMID 11252721

Protein: prp4
Regulator gene: SPCC777.14, serine/threonine protein kinase Prp4
